EC 4.1.1.14: valine decarboxylase (BRENDA)
Reaction: L-valine = 2-methylpropanamine + CO2
Class: Lyases > Carbon-carbon lyases > Carboxy-lyases
Synonyms: Leucine decarboxylase, Decarboxylase, valine, Decarboxylase, leucine, L-Valine carboxy-lyase
KEGG pathways: Phenylalanine metabolism
MetaCyc pathways: L-phenylalanine degradation IV (mammalian, via side chain); phenylethanol biosynthesis

Protein:
- Bonnemaisonia hamifera, Ceramium deslongchampsii, Ceramium rubrum, Cystoclonium purpureum, Delesseria sanguinea, Dumontia incrassata, Furcellaria fastigiata, no activity in Bangia fuscopurpurea, no activity in Hildenbrandia prototypus, no activity in Lemanea torulosa, no activity in Porphyra umbilicalis, no activity in Porphyridium purpureum, no activity in Porphyridium violaceum, no activity in Rhodochorton purpureum, Phyllophora brodiaei, Phyllophora membranifolia, Polyides rotunda, Polysiphonia nigrescens, Polysiphonia urceolata, Trailliella intricata, Lysinibacillus sphaericus, Proteus vulgaris, Acmella radicans [Hartmann 1972, Bast 1971, Sutton 1962, Cortez-Espinosa 2011]

Substrates and products:
- Ala -> Ethylamine + CO2; Lysinibacillus sphaericus [Bast 1971]
- D,L-Homocysteine -> ? (8-17% of the activity with L-Leu); Cystoclonium purpureum, Polyides rotunda, Ceramium deslongchampsii, Ceramium rubrum, Polysiphonia urceolata [Hartmann 1972]
- L-2-Aminobutanoate -> n-Propylamine + CO2; Lysinibacillus sphaericus [Bast 1971]
- L-2-Aminobutanoate -> n-Propylamine + CO2 (12-37% of the activity with L-Leu); Cystoclonium purpureum, Polyides rotunda, Ceramium deslongchampsii, Ceramium rubrum, Polysiphonia urceolata [Hartmann 1972]
- L-Cys -> ? (4-5% of the activity with L-Leu); Cystoclonium purpureum, Ceramium deslongchampsii, Polysiphonia urceolata [Hartmann 1972]
- L-Ile -> 2-Methylbutylamine + CO2 (5-23% of the activity with L-Leu); Cystoclonium purpureum, Polyides rotunda, Ceramium deslongchampsii, Ceramium rubrum, Polysiphonia urceolata [Hartmann 1972]
- L-Leu -> 3-Methylbutylamine + CO2; Cystoclonium purpureum, Polyides rotunda, Ceramium deslongchampsii, Ceramium rubrum, Polysiphonia urceolata, Lysinibacillus sphaericus [Hartmann 1972, Bast 1971]
- L-Met -> 3-Methylmercaptopropylamine + CO2; Lysinibacillus sphaericus [Bast 1971]
- L-Met -> 3-Methylmercaptopropylamine + CO2 (5-20% of the activity with L-Leu); Cystoclonium purpureum, Polyides rotunda, Ceramium deslongchampsii, Ceramium rubrum, Polysiphonia urceolata [Hartmann 1972]
- L-Norleucine -> Pentylamine + CO2; Lysinibacillus sphaericus [Bast 1971]
- L-Norleucine -> Pentylamine + CO2 (24-39% of the activity with L-Leu); Cystoclonium purpureum, Polyides rotunda, Ceramium deslongchampsii, Ceramium rubrum, Polysiphonia urceolata [Hartmann 1972]
- L-Norvaline -> n-Butylamine + CO2; Lysinibacillus sphaericus [Bast 1971]
- L-Norvaline -> n-Butylamine + CO2 (26-49% of the activity with L-Leu); Cystoclonium purpureum, Polyides rotunda, Ceramium deslongchampsii, Ceramium rubrum, Polysiphonia urceolata [Hartmann 1972]
- L-Phe -> 2-phenylethylamine + CO2; Cystoclonium purpureum, Polyides rotunda, Ceramium deslongchampsii, Ceramium rubrum, Polysiphonia urceolata, Lysinibacillus sphaericus [Hartmann 1972, Bast 1971]
- L-valine -> i-butylamine + CO2; Lysinibacillus sphaericus, Acmella radicans [Bast 1971, Cortez-Espinosa 2011]
- L-valine -> i-butylamine + CO2 (3-13% of the activity with L-Leu); Cystoclonium purpureum, Polyides rotunda, Ceramium deslongchampsii, Ceramium rubrum, Polysiphonia urceolata [Hartmann 1972]

Activators (+):
- pyridoxal (weak activation); Lysinibacillus sphaericus [Bast 1971]
- pyridoxal phosphate (activates); Bonnemaisonia hamifera, Trailliella intricata, Furcellaria fastigiata, Cystoclonium purpureum, Phyllophora brodiaei, Phyllophora membranifolia, Dumontia incrassata, Polyides rotunda, Ceramium deslongchampsii, Ceramium rubrum, Delesseria sanguinea, Polysiphonia nigrescens, Polysiphonia urceolata, Lysinibacillus sphaericus [Hartmann 1972, Bast 1971]

Inhibitors (-):
- AgNO3; Lysinibacillus sphaericus [Bast 1971]
- HgCl2; Lysinibacillus sphaericus [Bast 1971]
- hydroxylamine; Lysinibacillus sphaericus [Bast 1971]
- iodoacetate (pyridoxal phosphate protects); Lysinibacillus sphaericus, Proteus vulgaris [Bast 1971, Sutton 1962]
- Isobutylamine; Proteus vulgaris [Sutton 1962]
- Isopentanoate; Proteus vulgaris [Sutton 1962]
- KCN; Lysinibacillus sphaericus [Bast 1971]
- PCMB; Proteus vulgaris [Sutton 1962]
- Penicillamine; Lysinibacillus sphaericus [Bast 1971]
- Semicarbazide; Lysinibacillus sphaericus [Bast 1971]

Source tissue:
- cell culture (highest activity in very young cultures, decreases rapidly in the early exponential phase of growth); Lysinibacillus sphaericus [Bast 1971]
- leaf; Acmella radicans [Cortez-Espinosa 2011]

pH optimum:
- 4-5; Dumontia incrassata [Hartmann 1972]
- 4-6; Furcellaria fastigiata [Hartmann 1972]
- 4.25; Ceramium deslongchampsii, Polysiphonia nigrescens [Hartmann 1972]
- 5; Ceramium rubrum [Hartmann 1972]
- 5-6; Bonnemaisonia hamifera, Trailliella intricata, Phyllophora brodiaei, Phyllophora membranifolia [Hartmann 1972]
- 5.5; Polyides rotunda, Delesseria sanguinea, Polysiphonia urceolata [Hartmann 1972]
- 6; Cystoclonium purpureum [Hartmann 1972]
- 7.7-7.9 (Val, Leu or Met); Lysinibacillus sphaericus [Bast 1971]

Temperature optimum:
- 50-60 °C (L-Val); Lysinibacillus sphaericus [Bast 1971]

Thermal stability:
- 70 °C (10 min, 85% loss of activity); Lysinibacillus sphaericus [Bast 1971]
- 80 °C (10 min, complete inactivation); Lysinibacillus sphaericus [Bast 1971]

Purification:
- partial; Proteus vulgaris [Sutton 1962]

References:
[Hartmann 1972] Hartmann, T. Leucin-carboxylase aus marinen Rhodophyceae: Vorkommen, Verbreitung und einige Eigenschaften (1972), Phytochemistry, 11, 1327-1336.
[Bast 1971] Bast, E.; Hartmann, T.; Steiner, M. _ber eine Valin-carboxylase aus Bacillus sphaericus (1971), Arch. Mikrobiol., 79, 12-24.
[Sutton 1962] Sutton, C.R.; King, H.K. Inhibition of leucine decarboxylase by thiol-binding reagents (1962), Arch. Biochem. Biophys., 96, 360-370.
[Cortez-Espinosa 2011] Cortez-Espinosa, N.; Avina-Verduzco, J.A.; Ramirez-Chavez, E.; Molina-Torres, J.; Rios-Chavez, P. Valine and phenylalanine as precursors in the biosynthesis of alkamides in Acmella radicans (2011), Nat. Prod. Commun., 6, 857-861.